Relations of Homo sapiens CEP63 in Comparative Toxicogenomics Database, through Pathway Commons
Pathway Commons computed the links between genes from records about chemicals. Many just mean that two genes share a chemical or a treatment in the cited papers.

CEP63 has its expression controlled by INS [PMID 28628672].
CEP63 is affected by 3-isobutyl-1-methyl-7H-xanthine [PMID 28628672]; Arsenic [PMID 25304211]; CGP 52608 [PMID 28238834]; FR900359 [PMID 37730182]; benzo[a]pyrene [PMID 27901495]; benzo[a]pyrene diol epoxide I [PMID 26238291]; bisphenol A [PMID 28628672]; calcitriol [PMID 21592394]; cobalt dichloride [PMID 19376846]; copper(II) sulfate [PMID 19549813]; cyclosporin A [PMID 20106945]; dexamethasone [PMID 28628672]; dicrotophos [PMID 28302478]; diuron [PMID 35967413]; doxorubicin [PMID 29803840]; hydrogen peroxide [PMID 18951874]; indometacin [PMID 28628672]; sodium arsenite [PMID 29319823]; sunitinib [PMID 31533062]; testosterone [PMID 21592394]; theophylline [PMID 18951874]; valproic acid [PMID 25979313, 28001369]; vorinostat [PMID 27188386].
CEP63 is in a complex with RORA.